Automatic matches of the figure's words to Homo sapiens gene names (unchecked): WAS, NFKBIA, UCHL1, NRF1, GABPA, OGG1, DPP4, TAP2, TIGIT, CCL20

Caption: Oncogenic mechanisms of EBV in lymphoma. a Progression of lymphoma caused by EBV. b EBV infection induces high CpG island methylation, frequent gene mutations, and increased DNA damage. c LMP1 induces telomere instability through the downregulation of TRF2. d EBV activates NF-κB, AKT/PI3K, and JNK signaling pathways to enhance cell proliferation. e EBV inhibits cell apoptosis by increasing IL-10 secretion, activating NF-κB and JAK-STAT pathways, and suppressing IFN-related apoptotic signaling pathways. f EBV promotes immune evasion by reducing antigen presentation and upregulating PD-L1, contributing to an immunosuppressive microenvironment through Treg cell recruitment, M2 macrophage infiltration, and enhanced inhibitory receptor expression on CD8+ T cells, alongside increased oxidative stress. g LMP1 inhibits ROS-induced DNA damage by activating the PGC1β/HKDC1/OGG1 signaling pathway. h EBV induces metabolic reprogramming by upregulating intracellular MCT1/4 expression and promoting lipid synthesis. Red text: Components of EBV; Black text: Components and biological processes of the host cell; Direct oncogenesis: b–e; Indirect oncogenesis: g, h. This figure was created with BioRender.com
Paper: Viral oncogenesis in cancer: from mechanisms to therapeutics. Qing Xiao, et al. Signal Transduct Target Ther. 2025;10(NA). PMC12066790, F9
Pathway figure: Oncogenic mechanisms of EBV in lymphoma
